LPS lipid A biosynthesis in Lactobacillus delbrueckii subsp. bulgaricus (strain ATCC BAA-365 / Lb-18)

Class: Bacterial outer membrane biogenesis

Member: Bifunctional protein GlmU, gene glmU (LBUL_0303), UniProt Q04C57, EC 2.7.7.23, 2.3.1.157
  alpha-D-glucosamine 1-phosphate + acetyl-CoA = N-acetyl-alpha-D-glucosamine 1-phosphate + CoA + H(+) [RHEA:13725]
  N-acetyl-alpha-D-glucosamine 1-phosphate + UTP + H(+) = UDP-N-acetyl-alpha-D-glucosamine + diphosphate [RHEA:13509]
  Cofactors: Mg(2+)
  Location: Cytoplasm
  Evidence for the pathway: by sequence model
